Reaction: neocarratetraose 4-O-disulfate + H2O = neocarratetraose 4-O-sulfate + H(+) + sulfate
Mass and charge balanced.
Compounds:
- neocarratetraose 4-O-disulfate (MNXM12443; metacycM:CPD-13446), C24H36O25S2, charge -2, SMILES O=S(=O)([O-])O[C@@H]1[C@H](O[C@H]2O[C@@H]3CO[C@@H]([C@H]3O)[C@H]2O)[C@@H](O)[C@H](O[C@@H]2[C@@H]3OC[C@H]2O[C@H](O[C@H]2[C@@H](OS(=O)(=O)[O-])[C@@H](CO)OC(O)[C@@H]2O)[C@@H]3O)O[C@@H]1CO
- H2O (WATER; mnx:WATER), H2O, charge 0, SMILES [H]O[H]
- neocarratetraose 4-O-sulfate (MNXM12444; metacycM:CPD-13457), C24H37O22S, charge -1, SMILES O=S(=O)([O-])O[C@@H]1[C@H](O[C@H]2O[C@@H]3CO[C@H]([C@H]2O)[C@H]3O[C@@H]2O[C@H](CO)[C@H](O)[C@H](O[C@H]3O[C@@H]4CO[C@@H]([C@H]4O)[C@H]3O)[C@H]2O)[C@@H](O)[C@H](O)O[C@@H]1CO
- H(+) (MNXM1; mnx:PROTON), H, charge 1, SMILES [H+]
- sulfate (MNXM58; chebi:16189), O4S, charge -2, SMILES O=S(=O)([O-])[O-]

The same reaction in each source database:
- MetaCyc: neocarratetraose 4-O-disulfate + H2O => neocarratetraose 4-O-sulfate + sulfate + H+
- ModelSEED: H2O + neocarratetraose 4-O-disulfate = Sulfate + H+ + neocarratetraose 4-O-sulfate

Names: glycosulfatase; RXN-12436.c
EC numbers: 3.1.6; 3.1.6.-
Source identifiers: MetaCyc RXN-12436, ModelSEED rxn22904
MetaNetX MNXR117556
